Kinetic measurements of one enzymatic reaction
Dalbergia nigrescens: beta-apiosyl-beta-glucosidase (EC 3.2.1.161), A3RF67. Source: Purification of an isoflavonoid 7-O-beta-apiosyl-glucoside beta-glycosidase and its substrates from Dalbergia nigrescens Kurz (PMID 16098548).
  - forward direction; tissue seed; rate law Michaelis-Menten; pH 5, 30 °C; kcat 465 s^-1, kcat/Km(Dalpatein 7-O-beta-D-apiofuranosyl-(1->6)-beta-D-glucopyranoside) 9.9e+05 M^-1 s^-1, Km(Dalpatein 7-O-beta-D-apiofuranosyl-(1->6)-beta-D-glucopyranoside) 0.0005 M

Reaction: H2O + Dalpatein 7-O-beta-D-apiofuranosyl-(1->6)-beta-D-glucopyranoside <-> beta-D-Apiofuranosyl-(1->6)-D-glucose + 7-Hydroxyisoflavonoid (SABIO-RK)